# C5a anaphylatoxin
KEGG compound C16510

## Properties
  Sequence: Thr Leu Gln Lys Lys Ile Glu Glu Ile Ala Ala Lys Tyr Lys His Ser Val Val Lys Lys Cys Cys Tyr Asp Gly Ala Cys Val Asn Asn Asp Glu Thr Cys Glu Gln Arg Ala Ala Arg Ile Ser Leu Gly Pro Arg Cys Ile Lys Ala Phe Thr Glu Cys Cys Val Val Ala Ser Gln Leu Arg Ala Asn Ile Ser His Lys Asp Met Gln Leu Gly Arg
  Type: Peptide
  Organism: Homo sapiens

## Pathways
  Complement and coagulation cascades (map04610)

## Cross-references
  PubChem: 49661770
  ChEBI: 80542
  J-GLOBAL: J2.802.994B
